MIBiG BGC0001190: fusaric acid

Organism: Fusarium verticillioides 7600 (NCBI taxon 334819)
Biosynthetic class: PKS
Locus: CM000580.1, positions 756250-809209
Annotation: completeness unknown, quality questionable.

Compounds
fusaric acid: C10H13NO2, 179.0946 Da; SMILES CCCCC1=CN=C(C=C1)C(=O)O; bioactivity: cytotoxic at 200.0 µg/mL; database ids pubchem:3442

Genes, in cluster order
FVEG_12534 (EWG54281.1; 661 aa, - strand): hypothetical protein
FVEG_12533 (EWG54279.1; 698 aa, + strand): hypothetical protein. predicted role: transport
FVEG_12532 (EWG54278.1; 421 aa, + strand): hypothetical protein
FVEG_12531 (EWG54276.1; 387 aa, - strand): hypothetical protein
FVEG_12531_rename1 (EWG54275.1; 393 aa, - strand): hypothetical protein
FVEG_12530 (EWG54274.1; 1058 aa, - strand): hypothetical protein. predicted role: biosynthetic; domain order AMP-binding - PP-binding - NAD_binding_4
FVEG_12529 (EWG54273.1; 433 aa, + strand): O-acetylhomoserine (thiol)-lyase. predicted role: biosynthetic, additional; domain order Aminotran_1_2
FVEG_12528 (EWG54272.1; 357 aa, + strand): hypothetical protein. predicted role: biosynthetic, additional; domain order PKS_ER
FVEG_12527 (EWG54271.1; 286 aa, + strand): hypothetical protein
FVEG_12526 (EWG54270.1; 336 aa, - strand): hypothetical protein. predicted role: biosynthetic, additional
FVEG_17291 (EWG54269.1; 107 aa, - strand): hypothetical protein
FVEG_17290 (EWG54268.1; 431 aa, - strand): hypothetical protein. predicted role: biosynthetic, additional; domains Acyl-CoA_dh_N, Acyl-CoA_dh_M, Acyl-CoA_dh_1
FVEG_12524 (EWG54267.1; 490 aa, - strand): hypothetical protein
FVEG_12523 (EWG54266.1; 2409 aa, + strand): hypothetical protein. predicted role: biosynthetic; domain order PKS_KS(Iterative-KS) - PKS_AT - PKS_DH - PKS_ER - PKS_KR - PKS_PP
FVEG_17289 (EWG54265.1; 63 aa, + strand): hypothetical protein
FVEG_12522 (EWG54264.1; 104 aa, + strand): hypothetical protein
FVEG_12521 (EWG54262.1; 525 aa, + strand): aspartate kinase
FVEG_12521_rename1 (EWG54263.1; 510 aa, + strand): aspartate kinase
FVEG_12520 (EWG54261.1; 267 aa, - strand): hypothetical protein
FVEG_12519 (EWG54260.1; 463 aa, + strand): homoserine O-acetyltransferase. predicted role: biosynthetic, additional; domains PF00561

References: PMID 25372119, doi:10.1080/01480545.2018.1499772